Pathway: dTTP biosynthesis
Organism: Bartonella henselae (strain ATCC 49882 / DSM 28221 / CCUG 30454 / Houston 1) (Rochalimaea henselae)

Class: Pyrimidine metabolism

Member: Thymidylate synthase, gene thyA (BH10980), UniProt Q6G2S8, EC 2.1.1.45
  dUMP + (6R)-5,10-methylene-5,6,7,8-tetrahydrofolate = 7,8-dihydrofolate + dTMP [RHEA:12104]
  Location: Cytoplasm
  Evidence for the pathway: by sequence model
